MNXR205802: reaction in the MetaNetX namespace

Reaction: (2S)-hesperetin [side 1] = (2S)-hesperetin [side 2]
Mass and charge balanced. Transport between compartments.

The same reaction in each source database:
- VMH HSTte: Hesperetin [cytosol] => Hesperetin [extracellular]
- VMH HSTtepp: Hesperetin [cytosol] => Hesperetin [periplasm]
- VMH HSTtex: Hesperetin [extracellular] => Hesperetin [periplasm]
